Organism: Methanobrevibacter smithii (strain ATCC 35061 / DSM 861 / OCM 144 / PS)

Sub-pathway: N(2)-acetyl-L-ornithine from L-glutamate
Step 2 of 4: Acetylglutamate kinase, gene argB (Msm_0375), UniProt A5UK52, EC 2.7.2.8
  N-acetyl-L-glutamate + ATP = N-acetyl-L-glutamyl 5-phosphate + ADP [RHEA:14629]
  Location: Cytoplasm
  Function: Catalyzes the ATP-dependent phosphorylation of N-acetyl-L-glutamate.
  Evidence for the pathway: by sequence model
Step 3 of 4: N-acetyl-gamma-glutamyl-phosphate reductase, gene argC (Msm_0860), UniProt A5ULI7, EC 1.2.1.38
  N-acetyl-L-glutamate 5-semialdehyde + phosphate + NADP(+) = N-acetyl-L-glutamyl 5-phosphate + NADPH + H(+) [RHEA:21588]
  Location: Cytoplasm
  Evidence for the pathway: by sequence model

Sub-pathway: carbamoyl phosphate from bicarbonate
Step 1 of 1: Carbamoyl phosphate synthase large chain, gene carB (Msm_0488), UniProt A5UKG5, EC 6.3.4.16, 6.3.5.5
  hydrogencarbonate + L-glutamine + 2 ATP + H2O = carbamoyl phosphate + L-glutamate + 2 ADP + phosphate + 2 H(+) [RHEA:18633]
  hydrogencarbonate + NH4(+) + 2 ATP = carbamoyl phosphate + 2 ADP + phosphate + 2 H(+) [RHEA:18029]
  Cofactors: Mg(2+), Mn(2+)
  Evidence for the pathway: by sequence model

Sub-pathway: L-arginine from L-ornithine and carbamoyl phosphate
Step 1 of 3: Ornithine carbamoyltransferase, gene argF (Msm_1226), UniProt A5UMK3, EC 2.1.3.3
  carbamoyl phosphate + L-ornithine = L-citrulline + phosphate + H(+) [RHEA:19513]
  Location: Cytoplasm
  Evidence for the pathway: by sequence model

Pathway: L-arginine biosynthesis (amino-acid biosynthesis) in Methanobrevibacter smithii (strain ATCC 35061 / DSM 861 / OCM 144 / PS).
